2-Methyl-1-hydroxybutyl-TPP (cpd14702) in ModelSEED biochemistry

formula C17H27N4O8P2S, charge -1, mass 509.0; SMILES CC[C@H](C)C(O)c1sc(CCOP(=O)([O-])OP(=O)([O-])O)c(C)[n+]1Cc1cnc(C)nc1N; InChIKey CUBSXOWPMAOFDG-MYHCZTBNSA-M

Synonyms: 2-Methyl-1-hydroxybutyl-ThPP

KEGG C15978; BiGG 2mhob

Formed in:
- TPP + H+ + 3MOP <=> CO2 + 2-Methyl-1-hydroxybutyl-TPP (rxn07434, EC 1.2.4.4)
Consumed in:
- Lipoamide + 2-Methyl-1-hydroxybutyl-TPP <=> TPP + H+ + S-(2-Methylbutanoyl)-dihydrolipoamide-E (rxn07435, EC 1.2.4.4)
- Lipoamide + 2-Methyl-1-hydroxybutyl-TPP <=> TPP + S-(2-Methylbutanoyl)-dihydrolipoamide (rxn35550)
- 2-Methyl-1-hydroxybutyl-TPP + Enzyme N6-(lipoyl)lysine <=> TPP + S-(2-Methylbutanoyl)-dihydrolipoamide-E (rxn39828)